Isopentenyl diphosphate biosynthesis via DXP pathway in Shewanella baltica (strain OS195)

Class: Isoprenoid biosynthesis

Sub-pathway: isopentenyl diphosphate from 1-deoxy-D-xylulose 5-phosphate
Step 1 of 6: 1-deoxy-D-xylulose 5-phosphate reductoisomerase, gene dxr (Sbal195_1487), UniProt A9KUL1, EC 1.1.1.267
  1-deoxy-D-xylulose 5-phosphate + NADPH + H(+) => 2-C-methyl-D-erythritol 4-phosphate + NADP(+) [RHEA:13717]
  Cofactors: Mg(2+), Mn(2+)
  Function: Catalyzes the NADPH-dependent rearrangement and reduction of 1-deoxy-D-xylulose-5-phosphate (DXP) to 2-C-methyl-D-erythritol 4-phosphate (MEP).
  Evidence for the pathway: by sequence model
Step 3 of 6: 4-diphosphocytidyl-2-C-methyl-D-erythritol kinase, gene ispE (Sbal195_3740), UniProt A9L2D7, EC 2.7.1.148
  4-CDP-2-C-methyl-D-erythritol + ATP = 4-CDP-2-C-methyl-D-erythritol 2-phosphate + ADP + H(+) [RHEA:18437]
  Evidence for the pathway: by sequence model
Step 4 of 6: 2-C-methyl-D-erythritol 2,4-cyclodiphosphate synthase, gene ispF (Sbal195_3276), UniProt A9KYG7, EC 4.6.1.12
  4-CDP-2-C-methyl-D-erythritol 2-phosphate = 2-C-methyl-D-erythritol 2,4-cyclic diphosphate + CMP [RHEA:23864]
  Cofactors: a divalent metal cation
  Function: Involved in the biosynthesis of isopentenyl diphosphate (IPP) and dimethylallyl diphosphate (DMAPP), two major building blocks of isoprenoid compounds. Catalyzes the conversion of 4-diphosphocytidyl-2-C-methyl-D-erythritol 2-phosphate (CDP-ME2P) to 2-C-methyl-D-erythritol 2,4-cyclodiphosphate (ME-CPP) with a corresponding release of cytidine 5-monophosphate (CMP).
  Evidence for the pathway: by sequence model
Step 5 of 6: 4-hydroxy-3-methylbut-2-en-1-yl diphosphate synthase (flavodoxin), gene ispG (Sbal195_3148), UniProt A9KXK8, EC 1.17.7.3
  (2E)-4-hydroxy-3-methylbut-2-enyl diphosphate + oxidized [flavodoxin] + H2O + 2 H(+) = 2-C-methyl-D-erythritol 2,4-cyclic diphosphate + reduced [flavodoxin] [RHEA:43604]
  Cofactors: [4Fe-4S] cluster
  Function: Converts 2C-methyl-D-erythritol 2,4-cyclodiphosphate (ME-2,4cPP) into 1-hydroxy-2-methyl-2-(E)-butenyl 4-diphosphate.
  Evidence for the pathway: by sequence model
